Pathway figure: The biosynthetic pathway of AHX, AOH and ICA
Paper: Genome sequence analysis of the fairy ring-forming fungus Lepista sordida and gene candidates for interaction with plants. Tomoyuki Takano, et al. Sci Rep. 2019;9:5888. PMC6458111, F3

Caption: The biosynthetic pathway of AHX, AOH and ICA. 1: APRT, 2: NR or NO synthase, 3: XOR, 4: AICARFT, 5: IMP cyclohydrolase, 6: IMP dehydrogenase, 7: HGPRT, 8: 5′-nucleotidase, 9: purine nucleoside phosphorylase, 10: purine nucleoside phosphorylase. 11: adenosine deaminase.
